EC 3.1.2.6: hydroxyacylglutathione hydrolase (BRENDA) (part 4 of 5)

Protein in Salmonella enterica subsp. enterica serovar Typhimurium: gloB (Q8ZRM2) [Campos-Bermudez 2007]; studied in [Campos-Bermudez 2010, Stamp 2010]
Substrates and products in Salmonella enterica subsp. enterica serovar Typhimurium: S-D-lactoylglutathione -> D-lactate + glutathione [Campos-Bermudez 2007]; S-D-lactoylglutathione + H2O -> D-lactate + glutathione [Campos-Bermudez 2010, Stamp 2010]
Metals and ions in Salmonella enterica subsp. enterica serovar Typhimurium: Fe2+ (proteins expressed in minimal medium supplemented with Zn2+, Mn2+ or Fe2+ show similar activities) [Campos-Bermudez 2007]; Mn2+ (proteins expressed in minimal medium supplemented with Zn2+, Mn2+ or Fe2+ show similar activities) [Campos-Bermudez 2007]; Zn2+ (proteins expressed in minimal medium supplemented with Zn2+, Mn2+ or Fe2+ show similar activities) [Campos-Bermudez 2007]; Fe2+ (behavior of Fe-GloB resembles that of Zn-GloB. Thiol-Fe bond is formed between the Cys moiety of glutathione and the metal site, the dinuclear iron sites show an enhanced antiferromagnetic coupling in the GloB-glutathione adduct. GloB-glutathione complex displays S-thiol-FeIII and S-thiol-FeII: charge transfer bands) [Campos-Bermudez 2010]; Fe3+ (GloB-glutathione complex displays S-thiol-FeIII and S-thiol-FeII: charge transfer bands) [Campos-Bermudez 2010]; Mn2+ (MnII-thiolate bonds are less covalent and weaker than ironthiolate bonds) [Campos-Bermudez 2010]; Zn2+ (behavior of Zn-GloB resembles that of Fe-GloB) [Campos-Bermudez 2010]; Fe2+ (stimulates activity (0.1 mM: 9-fold)) [Stamp 2010]; Mn2+ (stimulates activity (0.1 mM: 5-fold, 1mM: 7-fold)) [Stamp 2010]; Zn2+ (bound, molar ratio 0.65 Zn2+:1) [Stamp 2010]
Inhibitors (-) in Salmonella enterica subsp. enterica serovar Typhimurium: glutathione (metal-selective end product inhibition. Thiol-Fe bond is formed between the Cys moiety of glutathione and the metal site, the dinuclear iron sites show an enhanced antiferromagnetic coupling in the GloB-glutathione adduct) [Campos-Bermudez 2010]
IC50 in Salmonella enterica subsp. enterica serovar Typhimurium: Fe- and Zn-GloB is inhibited at submillimolar concentrations of glutathione, in 10 mM MOPS buffer, 0.2 M NaCl, pH 7.2, at 30 °C [Campos-Bermudez 2010]; 1.5 mM for glutathione (Mn-GloB, in 10 mM MOPS buffer, 0.2 M NaCl, pH 7.2, at 30 °C) [Campos-Bermudez 2010]
KM in Salmonella enterica subsp. enterica serovar Typhimurium: 0.241 mM for S-D-lactoylglutathione (enzyme obtained from minimal medium supplemented with Mn2+) [Campos-Bermudez 2007]; 0.295 mM for S-D-lactoylglutathione (enzyme obtained from minimal medium supplemented with Zn2+) [Campos-Bermudez 2007]; 0.408 mM for S-D-lactoylglutathione (enzyme otained from LB medium) [Campos-Bermudez 2007]; 0.463 mM for S-D-lactoylglutathione (enzyme obtained from minimal medium supplemented with Fe2+) [Campos-Bermudez 2007]
kcat in Salmonella enterica subsp. enterica serovar Typhimurium: 16 s-1 for S-D-lactoylglutathione (enzyme obtained from minimal medium supplemented with Fe2+) [Campos-Bermudez 2007]; 26.7 s-1 for S-D-lactoylglutathione (enzyme obtained from minimal medium supplemented with Zn2+) [Campos-Bermudez 2007]; 149.9 s-1 for S-D-lactoylglutathione (enzyme obtained from minimal medium supplemented with Fe2+) [Campos-Bermudez 2007]; 168.8 s-1 for S-D-lactoylglutathione (enzyme otained from LB medium) [Campos-Bermudez 2007]; 209.9 s-1 for S-D-lactoylglutathione (enzyme obtained from minimal medium supplemented with Zn2+) [Campos-Bermudez 2007]; 394.9 s-1 for S-D-lactoylglutathione (enzyme obtained from minimal medium supplemented with Mn2+) [Campos-Bermudez 2007]; 170 s-1 for S-D-lactoylglutathione (in 10 mM MOPS buffer at pH 7.2, at 25 °C) [Campos-Bermudez 2010]
Function in Salmonella enterica subsp. enterica serovar Typhimurium: physiological function (assembly of a specific metal-enriched form of GLX2 may be a mechanism to regulate the enzyme activity in vivo) [Campos-Bermudez 2010]
Crystal structure in Salmonella enterica subsp. enterica serovar Typhimurium: hanging-drop vapor diffusion method at 4°C and 18°C, the crystal structure of GloB solved at 1.4 A [Campos-Bermudez 2007]
Cloning in Salmonella enterica subsp. enterica serovar Typhimurium: expressed in Escherichia coli [Campos-Bermudez 2007]; pET32-gloB vector overexpressed in Escherichia coli [Campos-Bermudez 2010]; expressed in Escherichia coli BL21(DE3) [Stamp 2010]
Purification in Salmonella enterica subsp. enterica serovar Typhimurium: iron-enriched GloB, manganese-enriched GloB and zinc-enriched GloB [Campos-Bermudez 2010]; ion exchange chromatography, ammonium sulfate precipitation, gel filtration, hydroxyapatite chromatography (not retained on the column) [Stamp 2010]
Names used in Salmonella enterica subsp. enterica serovar Typhimurium: GloB [Campos-Bermudez 2007, Campos-Bermudez 2010]; glyoxalase II [Campos-Bermudez 2007, Campos-Bermudez 2010]; GLX2 [Campos-Bermudez 2010]; hydroxyacylglutathione hydrolase [Campos-Bermudez 2010]; glyoxylase II [Stamp 2010]

Protein in Leishmania infantum: studied in [Sousa Silva 2005]; LINJ.12.0200 (Q2PYN0) (putative) [Trincao 2006]; LINJ.12.0200 (Q2PYN0) [Silva 2008, Barata 2011]
Substrates and products in Leishmania infantum: mono-(lactoyl)trypanothione + H2O => D-lactate + trypanothione [Sousa Silva 2005]; no substrate: S-lactoylglutathione [Sousa Silva 2005]; trypanothione hemithioacetal + H2O => ? [Sousa Silva 2005]; D-lactoyltrypanothione + H2O -> D-lactate + trypanothione [Silva 2008]; S-D-lactoylglutathione + H2O -> D-lactate + glutathione (used by mutant Y291R/C294K) [Barata 2011]; S-D-lactoyltrypanothione + H2O -> D-lactate + trypanothione (additionally S-D-lactoylglutathione used by mutant Y291R/C294K) [Barata 2011]
Metals and ions in Leishmania infantum: metalloprotein [Barata 2011]
KM in Leishmania infantum: 0.098 mM for mono-(lactoyl)trypanothione (pH 6.8, 30°C) [Sousa Silva 2005]; 0.092 mM for S-D-lactoyltrypanothione (wild type protein, pH not specified in the publication, temperature not specified in the publication) [Barata 2011]; 0.15 mM for S-D-lactoyltrypanothione (Y291R/C294K mutant protein, pH not specified in the publication, temperature not specified in the publication) [Barata 2011]; 0.439 mM for S-D-lactoylglutathione (Y291R/C294K mutant protein, pH not specified in the publication, temperature not specified in the publication) [Barata 2011]
kcat in Leishmania infantum: 16 s-1 for S-D-lactoyltrypanothione (wild type protein, no activity observed with S-D-lactoylglutathione, pH not specified in the publication, temperature not specified in the publication) [Barata 2011]; 241 s-1 for S-D-lactoyltrypanothione (Y291R/C294K mutant protein, pH not specified in the publication, temperature not specified in the publication) [Barata 2011]; 918 s-1 for S-D-lactoylglutathione (Y291R/C294K mutant protein, pH not specified in the publication, temperature not specified in the publication) [Barata 2011]
kcat/KM in Leishmania infantum: 180 mM-1 s-1 for S-D-lactoyltrypanothione (wild type protein, pH not specified in the publication, temperature not specified in the publication) [Barata 2011]; 1600 mM-1 s-1 for S-D-lactoyltrypanothione (Y291R/C294K mutant protein, pH not specified in the publication, temperature not specified in the publication) [Barata 2011]; 2090 mM-1 s-1 for S-D-lactoylglutathione (Y291R/C294K mutant protein, pH not specified in the publication, temperature not specified in the publication) [Barata 2011]
Variants in Leishmania infantum: Y291R/C294K (substrate specificity changed) [Barata 2011]
Subunits in Leishmania infantum: x * 32000, SDS-PAGE [Trincao 2006]; monomer (295 amino acid residues) [Barata 2011]
Molecular weight in Leishmania infantum: 32000 Da (x * 32000, SDS-PAGE) [Trincao 2006]
Stability in Leishmania infantum: protein stability increased in the presence of 10 mM MnCl2 and 5% PEG (PEG4000, PEG400, PEG8000) [Barata 2011]
Crystal structure in Leishmania infantum: crystals belong to space group C222(1), and diffract beyond 2.15 A, unit-cell parameters a = 65.6, b = 88.3, c = 85.2 A. Hanging-drop vapour-diffusion method using the crystallization tools [Trincao 2006]; two glyoxalase II structures are solved. One with a bound spermidine molecule (1.8 A) and the other with D-lactate at the active site (1.9 A). The second structure is obtained by crystal soaking with the enzyme substrate (S)-D-lactoyltrypanothione. Hanging drop method [Silva 2008]
Cloning in Leishmania infantum: cloned and expressed in Escherichia coli BL21 Codon Plus cells. The protein is expressed with an N-terminal His-tag fusion [Trincao 2006]; His-tagged version of mutant protein expressed in Escherichia coli BL21-Codon plus [Barata 2011]
Purification in Leishmania infantum: immobilized metal ion affinity chromatography (Co2+), gel filtration [Barata 2011]
Names used in Leishmania infantum: glyoxalase II [Trincao 2006, Silva 2008]; LiGLO2 [Silva 2008]; glyoxylase II [Barata 2011]; hydroxyacylglutathione hydrolase [Barata 2011]

Protein in Zea mays: studied in [Norton 1989, Yadav 2008]
Natural substrates and products in Zea mays: the glyoxalase system is an ubiquitous pathway for the detoxification of highly reactive ketoaldehydes [Yadav 2008]; S-D-lactoylglutathione + H2O -> D-lactate + glutathione (second step in the glyoxalase system) [Yadav 2008]
Substrates and products in Zea mays: lactoylglutathione + H2O -> D-lactate + glutathione [Norton 1989]; S-acetoacetylglutathione + H2O -> acetoacetate + glutathione [Norton 1989]; S-acetylglutathione + H2O -> acetate + glutathione [Norton 1989]; S-D-lactoylglutathione + H2O -> D-lactate + glutathione [Norton 1989]; S-succinylglutathione + H2O -> succinate + glutathione [Norton 1989]
Metals and ions in Zea mays: Zn2+ (binding affinity) [Yadav 2008]
Inhibitors (-) in Zea mays: hexyl-S-glutathione [Norton 1989]; benzyloxycarbonyl-S-derivatives are stronger inhibitors than the p-chlorophenacyl S-derivative [Norton 1989]; p-nitrobenzyl-S-glutathione (very weak) [Norton 1989]; propyl-S-glutathione [Norton 1989]; S-benzyloxycarbonylglutathione [Norton 1989]; S-p-nitrobenzyloxycarbonylglutathione [Norton 1989]
KM in Zea mays: 0.034 mM for S-acetylglutathione [Norton 1989]; 0.054 mM for S-Acetoacetylglutathione [Norton 1989]; 0.134 mM for S-succinylglutathione [Norton 1989]; 0.137 mM for S-D-lactoylglutathione [Norton 1989]
Specific activity in Zea mays: 65 µmol/min/mg [Norton 1989]
Localisation in Zea mays: cytosol [Yadav 2008]; membrane (associated) [Yadav 2008]; mitochondrion [Yadav 2008]
Source tissue in Zea mays: seed [Norton 1989]; leaf (gly II) [Yadav 2008]; root (differential expression of mitochondrial and cytosolic gly II) [Yadav 2008]
Subunits in Zea mays: x * 26000, SDS-PAGE [Norton 1989]; monomer [Yadav 2008]
Molecular weight in Zea mays: 26000 Da (x * 26000, SDS-PAGE) [Norton 1989]; 26000 Da (Zea mays gly II enzyme is a monomer) [Yadav 2008]
pI in Zea mays: acidic pI of plant gly II ranges from 4.5-6.2 [Yadav 2008]
Names used in Zea mays: glyoxalase II [Yadav 2008]; hydroxyacylglutathione hydrolase [Yadav 2008]

Protein in Cyberlindnera mrakii: IFO 0895 [Inoue 1992]
Substrates and products in Cyberlindnera mrakii: lactoylglutathione + H2O -> D-lactate + glutathione [Inoue 1992]; S-acetylglutathione + H2O -> acetate + glutathione [Inoue 1992]
Inhibitors (-) in Cyberlindnera mrakii: Cu2+ [Inoue 1992]; Hg2+ (HgCl2) [Inoue 1992]; iodoacetate [Inoue 1992]; methylglyoxal-glutathione hemimercaptal [Inoue 1992]; NEM [Inoue 1992]; PCMB [Inoue 1992]
KM in Cyberlindnera mrakii: 0.086 mM for S-Lactoylglutathione [Inoue 1992]
Specific activity in Cyberlindnera mrakii: 31.9 µmol/min/mg [Inoue 1992]
Subunits in Cyberlindnera mrakii: monomer (1 * 24000, SDS-PAGE) [Inoue 1992]
Molecular weight in Cyberlindnera mrakii: 22000 Da (gel filtration) [Inoue 1992]; 24000 Da [Inoue 1992]
pH optimum in Cyberlindnera mrakii: 8 [Inoue 1992]
Temperature optimum in Cyberlindnera mrakii: 45-50 °C [Inoue 1992]
Temperature range in Cyberlindnera mrakii: 25-55 °C (25°C: about 60% of maximal activity, 55°C: about 70% of maximal activity) [Inoue 1992]
pH stability in Cyberlindnera mrakii: 6-8 (stable) [Inoue 1992]
Thermal stability in Cyberlindnera mrakii: 50 °C (15 min, 15% loss of activity) [Inoue 1992]; 55 °C (15 min, 90% loss of activity) [Inoue 1992]

Protein in Brassica sp.: studied in [Yadav 2008]
Natural substrates and products in Brassica sp.: the glyoxalase system is an ubiquitous pathway for the detoxification of highly reactive ketoaldehydes [Yadav 2008]; S-D-lactoylglutathione + H2O -> D-lactate + glutathione (second step in the glyoxalase system) [Yadav 2008]
Metals and ions in Brassica sp.: Zn2+ (binding affinity) [Yadav 2008]
Activators (+) in Brassica sp.: coldnesse enhances gly II transcript expression [Yadav 2008]; drought enhances gly II transcript expression [Yadav 2008]; salt enhances gly II transcript expression [Yadav 2008]; zinc stress enhances gly II transcript expression [Yadav 2008]
Localisation in Brassica sp.: cytosol [Yadav 2008]; membrane (associated) [Yadav 2008]; mitochondrion [Yadav 2008]
Source tissue in Brassica sp.: flower bud (differential expression of mitochondrial and cytosolic gly II) [Yadav 2008]; leaf (gly II) [Yadav 2008]; root (differential expression of mitochondrial and cytosolic gly II) [Yadav 2008]
pI in Brassica sp.: acidic pI of plant gly II ranges from 4.5-6.2 [Yadav 2008]
Cloning in Brassica sp.: Brassica sp. gly II [Yadav 2008]
Purification in Brassica sp.: Brassica sp. gly II [Yadav 2008]
Names used in Brassica sp.: glyoxalase II [Yadav 2008]; hydroxyacylglutathione hydrolase [Yadav 2008]

Protein in Staphylococcus aureus: A0A0D1GCF8 [Miller 2021]
Substrates and products in Staphylococcus aureus: (S)-D-lactoylglutathione + H2O -> D-lactate + glutathione [Miller 2021]; bis(pivaloyloxymethyl)(1-hydroxy-2-oxopiperidin-3-yl)phosphonate + H2O -> [[(hydroxymethoxy)(1-hydroxy-2-oxopiperidin-3-yl)phosphoryl]oxy]methyl 2,2-dimethylpropanoate + 2,2-dimethylpropanoate (i.e. POM-HEX, substrate is a prodrug of the compound HEX, which inhibits the glycolytic enzyme enolase) [Miller 2021]; fluorescein-3',6'-bis(oxy)methylene bis(2-methoxypropanoate) + H2O -> fluorescein-3'-oxymethyl 2-methoxypropanoate + 2-methoxypropanoate [Miller 2021]; fluorescein-3',6'-bis(oxy)methylene bis(ethoxyacetate) + H2O -> fluorescein-3'-yoxymethyl ethoxyacetate + ethoxyacetate [Miller 2021]; fluorescein-3',6'-bis(oxy)methylene bis(methoxyacetate) + H2O -> fluorescein-3'-oxymethyl methoxyacetate + methoxyacetate [Miller 2021]; fluorescein-3',6'-bis(oxy)methylene bis(propoxyacetate) + H2O -> fluorescein-3'-oxymethyl propoxyacetate + propoxyacetate [Miller 2021]; fluorescein-3',6'-bis(oxy)methylene bis[(ethylsulfanyl)acetate] + H2O -> fluorescein-3'-oxymethyl (ethylsulfanyl)acetate + (ethylsulfanyl)acetate [Miller 2021]; fluorescein-3',6'-bis(oxy)methylene bis[(methylsulfanyl)acetate] + H2O -> fluorescein-3'-oxymethyl (methylsulfanyl)acetate + (methylsulfanyl)acetate [Miller 2021]; fluorescein-3',6'-bis(oxy)methylene dibutanoate + H2O -> fluorescein-3'-oxymethyl butanoate + butanoate [Miller 2021]; fluorescein-3',6'-bis(oxy)methylene dihexanoate + H2O -> fluorescein-3'-oxymethyl hexanoate + hexanoate [Miller 2021]; fluorescein-3',6'-bis(oxy)methylene dipentanoate + H2O -> fluorescein-3'-oxymethyl pentanoate + pentanoate [Miller 2021]; no substrates: 4-nitrophenyl acetate, 4-nitrophenyl butanoate, 4-nitrophenyl trimethylacetate [Miller 2021]
Function in Staphylococcus aureus: metabolism (GloB activates the prodrug bis(pivaloyloxymethyl) (1-hydroxy-2-oxopiperidin-3-yl)phosphonate. Mutation of GloB renders Staphylococcus aureus sensitive to bis(pivaloyloxymethyl) (1-hydroxy-2-oxopiperidin-3-yl)phosphonate) [Miller 2021]; physiological function (GloB is active toward oxygen ethers. GloB has the highest activity against short-chain ethers, with some tolerance for branching at the first carbon beyond the ester carbonyl group. GloB exhibits a strong preference for oxygen at the beta-position to the carbonyl over the gamma-position but is indifferent to the positioning of sulfur) [Miller 2021]
Subunits in Staphylococcus aureus: x * 23300, calculated from sequence and SDS-PAGE [Miller 2021]
Crystal structure in Staphylococcus aureus: structure of SeMet-substituted protein, to 1.65 A resolution. Four monomers of GloB are observed in the asymmetric unit. GloB exhibits the classic alphabeta/betalpha-fold that defines the metallo-beta-lactamases [Miller 2021]
Names used in Staphylococcus aureus: A7Q05_1268 [Miller 2021]; GloB [Miller 2021]

Protein in Escherichia coli: studied in [Uotila 1989, Sukdeo 2008, Ozyamak 2010]; gloB (P0AC84) [OYoung 2007]
Natural substrates and products in Escherichia coli: the glyoxalase system is an ubiquitous pathway for the detoxification of highly reactive ketoaldehydes [Sukdeo 2008]; S-D-lactoylglutathione + H2O -> D-lactate + glutathione (second step in the glyoxalase system, detoxification of methylglyoxal) [Sukdeo 2008]
Substrates and products in Escherichia coli: S-D-lactoylglutathione + H2O -> D-lactate + glutathione [OYoung 2007]
Metals and ions in Escherichia coli: Zn2+ (binuclear zinc-dependent metalloenzyme) [OYoung 2007]; Co2+ (glxII apoenzyme activity is regained) [Sukdeo 2008]; Mn2+ (glxII apoenzyme activity is regained) [Sukdeo 2008]; Ni2+ (no activity of glxII, re-addition of Zn2+ results in a further inhibition of the residual enzyme activity of the incompletely demetalled apo-GlxII) [Sukdeo 2008]; Zn2+ (glxII is a binuclear metalloenzyme with Zn2+ as the probable active site metal ion, glxII is isolated with approximately two mol of Zn2+ bound per mole of glxII) [Sukdeo 2008]
Function in Escherichia coli: physiological function (a DELTAgloB mutant is as tolerant of methylglyoxal as the parent, despite having the same degree of inhibition of MG detoxification as a DELTAgloA strain. The DgloB mutant grows at a similar rate to the parent in K0.2 minimal medium and exhibits no obvious growth phenotype. Addition of 0.7 mM MG to both parent andmutant strains, in early exponential phase, causes immediate growth inhibition without recovery over the course of the experiment. Mehtylglyoxal disappeares from the medium in a linear fashion and the rate is greatly reduced in DELTAgloB cultures. Increased expression of GlxII from a multicopyplasmid sensitizes Escherichia coli to methylglyoxal. S-lactoylglutathione pools, KefGB potassium efflux system activity and cytoplasmic pH are linked and very sensitive to changes in the activity of GlxI and GlxII) [Ozyamak 2010]
Localisation in Escherichia coli: cytosol [Sukdeo 2008]
Names used in Escherichia coli: Glx II [OYoung 2007]; GlxII [Sukdeo 2008, Ozyamak 2010]; glyoxalase II [Sukdeo 2008]; hydroxyacylglutathione hydrolase [Sukdeo 2008]; GloB [Ozyamak 2010]

Protein in Nostoc sp. PCC 7120 = FACHB-418: gloB (Q8YZ99) [Rai 2019]
Substrates and products in Nostoc sp. PCC 7120 = FACHB-418: S-D-lactoylglutathione + H2O -> D-lactate + glutathione [Rai 2019]
Metals and ions in Nostoc sp. PCC 7120 = FACHB-418: Fe2+ (the enzyme contains a binuclear Zn/Fe centre) [Rai 2019]; Zn2+ (the enzyme contains a binuclear Zn/Fe centre) [Rai 2019]
Inhibitors (-) in Nostoc sp. PCC 7120 = FACHB-418: GSH [Rai 2019]
IC50 in Nostoc sp. PCC 7120 = FACHB-418: 2.5 mM for GSH (at pH 7.5 and 25°C) [Rai 2019]
KM in Nostoc sp. PCC 7120 = FACHB-418: 0.2982 mM for S-D-lactoylglutathione (at pH 7.5 and 25°C) [Rai 2019]
kcat/KM in Nostoc sp. PCC 7120 = FACHB-418: 3000 mM-1 s-1 for S-D-lactoylglutathione (at pH 7.5 and 25°C) [Rai 2019]
Function in Nostoc sp. PCC 7120 = FACHB-418: physiological function (the enzyme confers tolerance to abiotic stresses (salinity, drought, arsenic, heat, and UV-B stresses)) [Rai 2019]
Subunits in Nostoc sp. PCC 7120 = FACHB-418: x * 28700, SDS-PAGE [Rai 2019]
pH optimum in Nostoc sp. PCC 7120 = FACHB-418: 7.5 [Rai 2019]
pH range in Nostoc sp. PCC 7120 = FACHB-418: 6.5-8 (enhanced enzyme activity in the pH range of 6.5-8.0) [Rai 2019]
Cloning in Nostoc sp. PCC 7120 = FACHB-418: expressed in Escherichia coli BL21 DELTAgloB cells [Rai 2019]
Purification in Nostoc sp. PCC 7120 = FACHB-418: Ni-NTA column chromatography [Rai 2019]
Names used in Nostoc sp. PCC 7120 = FACHB-418: All0580 [Rai 2019]; GLYII [Rai 2019]; glyoxalase II [Rai 2019]

Protein in Medicago truncatula: studied in [Ghosh 2017]
Substrates and products in Medicago truncatula: S-D-lactoylglutathione + H2O -> D-lactate + glutathione [Ghosh 2017]
Expression in Medicago truncatula: up-regulated (isoform GLYII-9 is upregulated by salinity and drought stresses) [Ghosh 2017]
Localisation in Medicago truncatula: chloroplast (isoform GLYII-9 and GLYII-13) [Ghosh 2017]; mitochondrion (isoform GLYII-6 and GLYII-13) [Ghosh 2017]
Subunits in Medicago truncatula: x * 31430, isoform GLYII-6, calculated from amino acid sequence [Ghosh 2017]; x * 38000, isoform GLYII-13, calculated from amino acid sequence [Ghosh 2017]; x * 96360, isoform GLYII-9, calculated from amino acid sequence [Ghosh 2017]
pI in Medicago truncatula: 7.7 (isoform GLYII-13, calculated from amino acid sequence) [Ghosh 2017]; 8.1 (isoform GLYII-9, calculated from amino acid sequence) [Ghosh 2017]; 8.4 (isoform GLYII-6, calculated from amino acid sequence) [Ghosh 2017]
Names used in Medicago truncatula: GLYII [Ghosh 2017]; GLYII-13 (isoform) [Ghosh 2017]; GLYII-6 (isoform) [Ghosh 2017]; GLYII-9 (isoform) [Ghosh 2017]; glyoxalase II [Ghosh 2017]

Protein in Salmonella enterica: serovar typhimurium [Ding 2015]
Substrates and products in Salmonella enterica: S-D-lactoylglutathione + H2O -> D-lactate + glutathione [Ding 2015]
Metals and ions in Salmonella enterica: the enzyme is almost unaffected by Mn2+, Mg2+, Ni2+, Fe2+ or Fe3+ [Ding 2015]; Zn2+ (stimulates activity) [Ding 2015]
Inhibitors (-) in Salmonella enterica: Cu2+ [Ding 2015]
KM in Salmonella enterica: 0.5 mM for S-D-lactoylglutathione (at pH 7.5 and 30°C) [Ding 2015]
kcat in Salmonella enterica: 0.9 s-1 for S-D-lactoylglutathione (at pH 7.5 and 30°C) [Ding 2015]
kcat/KM in Salmonella enterica: 1.8 mM-1 s-1 for S-D-lactoylglutathione (at pH 7.5 and 30°C) [Ding 2015]
Cloning in Salmonella enterica: expressed in Escherichia coli DELTAgloABC cells [Ding 2015]
Purification in Salmonella enterica: Ni-NTA column chromatography and Superdex 200 gel filtration [Ding 2015]
Names used in Salmonella enterica: gloC [Ding 2015]; GlxII [Ding 2015]; GlxII-2 (isoenzyme) [Ding 2015]; type II glyoxalase [Ding 2015]; YcbL [Ding 2015]

Protein in Candida albicans: studied in [Talesa 1990b]
Substrates and products in Candida albicans: (S)-D-lactoylglutathione + H2O -> D-lactate + glutathione [Talesa 1990b]; lactoylglutathione + H2O -> D-lactate + glutathione [Talesa 1990b]; S-acetoacetylglutathione + H2O -> acetoacetate + glutathione [Talesa 1990b]; S-D-lactoylglutathione + H2O -> D-lactate + glutathione [Talesa 1990b]; S-succinylglutathione + H2O -> succinate + glutathione [Talesa 1990b]
Inhibitors (-) in Candida albicans: S-(p-chlorophenacyl)glutathione [Talesa 1990b]; S-benzyloxycarbonylglutathione [Talesa 1990b]
KM in Candida albicans: 0.116 mM for S-Acetoacetylglutathione [Talesa 1990b]; 0.177 mM for (S)-D-lactoylglutathione [Talesa 1990b]; 0.25 mM for S-succinylglutathione [Talesa 1990b]
kcat in Candida albicans: 68 s-1 for S-succinylglutathione [Talesa 1990b]; 82 s-1 for S-Acetoacetylglutathione [Talesa 1990b]; 142 s-1 for S-D-lactoylglutathione [Talesa 1990b]

Protein in Aloe vera: studied in [Norton 1990]
Substrates and products in Aloe vera: (S)-D-lactoylglutathione + H2O -> D-lactate + glutathione [Norton 1990]; S-acetylglutathione + H2O -> acetate + glutathione [Norton 1990]
Inhibitors (-) in Aloe vera: N,S-(dicarbobenzoxy)glutathione [Norton 1990]; octyl-S-glutathione [Norton 1990]; S-benzyloxycarbonylglutathione [Norton 1990]; S-fluorenylmethyloxycarbonylglutathione [Norton 1990]
KM in Aloe vera: 0.15 mM for (S)-D-lactoylglutathione [Norton 1990]; 0.2 mM for S-acetylglutathione [Norton 1990]
Specific activity in Aloe vera: 536.4 µmol/min/mg [Norton 1990]
Source tissue in Aloe vera: rind (outer green rind) [Norton 1990]
Subunits in Aloe vera: monomer (1 * 27000, SDS-PAGE) [Norton 1990]
Molecular weight in Aloe vera: 27000 Da (gel filtration) [Norton 1990]

Protein in Nicotiana tabacum: studied in [Singla-Pareek 2003]
Natural substrates and products in Nicotiana tabacum: S-D-lactoylglutathione + H2O -> glutathione + D-lactate (enzyme is involved in the detoxification of methylglyoxal) [Singla-Pareek 2003]
Substrates and products in Nicotiana tabacum: S-D-lactoylglutathione + H2O -> glutathione + D-lactate [Singla-Pareek 2003]
Variants in Nicotiana tabacum: enhanced glyoxalase I and II enzyme levels, not only of one of the enzymes, by transgenic overexpression of a Oryza sativa enzyme lead to enhanced salinity stress tolerance, but no further modification of the phenotype [Singla-Pareek 2003]
Names used in Nicotiana tabacum: acetoacetylglutathione hydrolase [Singla-Pareek 2003]; Germ cell specific protein [Singla-Pareek 2003]; GLO II [Singla-Pareek 2003]; glyoxalase II [Singla-Pareek 2003]; hydrolase, acetoacetylglutathione [Singla-Pareek 2003]; hydrolase, hydroxyacylglutathione [Singla-Pareek 2003]; Round spermatid protein RSP29 [Singla-Pareek 2003]; S-2-hydroxylacylglutathione hydrolase [Singla-Pareek 2003]

Protein in Brassica napus: cv. BINA sharisha 3 [Hasanuzzaman 2011a]; studied in [Hasanuzzaman 2017]
Natural substrates and products in Brassica napus: S-(2-hydroxyacyl)glutathione + H2O -> glutathione + a 2-hydroxycarboxylate [Hasanuzzaman 2017]
Substrates and products in Brassica napus: S-D-lactoylglutathione + H2O -> glutathione + D-lactate [Hasanuzzaman 2011a]; S-D-lactoylglutathione + H2O -> D-lactate + glutathione [Hasanuzzaman 2017]
Inhibitors (-) in Brassica napus: Cd2+ (the enzyme activity decreases by 20% and 32% at 0.5 and 1.0 mM Cd2+, respectively) [Hasanuzzaman 2017]
Function in Brassica napus: metabolism (drought stress slightly decreases activity, selenium-pretreated seedlings maintain higher activity at either level of drought) [Hasanuzzaman 2011a]
Expression in Brassica napus: down-regulated (increased salinity (10 and 20% (w/v) PEG-6000 for 48 h) decreases the enzyme activity) [Hasanuzzaman 2017]
Source tissue in Brassica napus: seedling [Hasanuzzaman 2017]
Names used in Brassica napus: glyoxylase II [Hasanuzzaman 2011a]; Gly II [Hasanuzzaman 2017]; glyoxalase II [Hasanuzzaman 2017]

References:
[Uotila 1989] Uotila, L. Glutathione thiol esterases (1989), Coenzymes and cofactors, Glutathione, Chem. Biochem. Med. Aspects Pt. A (Dolphin D, Poulson R, Avromonic O, eds. ) John Wiley & Sons, New York, 3, 767-804.
[Inoue 1992] Inoue, Y.; Kimura, A. Purification and characterization of glyoxalase II from Hansenula mrakii (1992), J. Ferment. Bioeng., 73, 271-276.
[Talesa 1990b] Talesa, V.; Rosi, G.; Bistoni, F.; Marconi, P.; Norton, S.J.; Principato, G.B. Presence of plant-like glyoxalase II in Candida albicans (1990), Biochem. Int., 21, 397-403.
[Norton 1990] Norton, S.J.; Talesa, V.; Yuan, W.J.; Principato, G.B. Glyoxalase I and glyoxalase II from Aloe vera: purification, characterization and comparison with animal glyoxalases (1990), Biochem. Int., 22, 411-418.
[Norton 1989] Norton, S.J.; Principato, G.B.; Talesa, V.; Lupattelli, M.; Rosi, G. Glyoxalase II from Zea mays: properties and inhibition study of the enzyme purified by use of a new affinity ligand (1989), Enzyme, 42, 189-196.
[Singla-Pareek 2003] Singla-Pareek, S.L.; Reddy, M.K.; Sopory, S.K. Genetic engineering of the glyoxalase pathway in tobacco leads to enhanced salinity tolerance (2003), Proc. Natl. Acad. Sci. USA, 100, 14672-14677.
[Sousa Silva 2005] Sousa Silva, M.; Ferreira, A.E.N.; Tomas, A.M.; Cordeiro, C.; Freire, A.P. Quantitative assessment of the glyoxalase pathway in Leishmania infantum as a therapeutic target by modelling and computer simulation (2005), FEBS J., 272, 2388-2398.
[Trincao 2006] Trincao, J.; Sousa Silva, M.; Barata, L.; Bonifacio, C.; Carvalho, S.; Tomas, A.M.; Ferreira, A.E.; Cordeiro, C.; Ponces Freire, A.; Romao, M.J. Purification, crystallization and preliminary X-ray diffraction analysis of the glyoxalase II from Leishmania infantum (2006), Acta Crystallogr. Sect. F, 62, 805-807.
[OYoung 2007] OYoung, J.; Sukdeo, N.; Honek, J.F. Escherichia coli glyoxalase II is a binuclear zinc-dependent metalloenzyme (2007), Arch. Biochem. Biophys., 459, 20-26.
[Campos-Bermudez 2007] Campos-Bermudez, V.A.; Leite, N.R.; Krog, R.; Costa-Filho, A.J.; Soncini, F.C.; Oliva, G.; Vila, A.J. Biochemical and structural characterization of Salmonella typhimurium glyoxalase II: new insights into metal ion selectivity (2007), Biochemistry, 46, 11069-11079.
[Silva 2008] Silva, M.S.; Barata, L.; Ferreira, A.E.; Romao, S.; Tomas, A.M.; Freire, A.P.; Cordeiro, C. Catalysis and structural properties of Leishmania infantum glyoxalase II: trypanothione specificity and phylogeny (2008), Biochemistry, 47, 195-204.
[Sukdeo 2008] Sukdeo, N.; Honek, J.F. Microbial glyoxalase enzymes: metalloenzymes controlling cellular levels of methylglyoxal (2008), Drug Metabol. Drug Interact., 23, 29-50.
[Yadav 2008] Yadav, S.K.; Singla-Pareek, S.L.; Sopory, S.K. An overview on the role of methylglyoxal and glyoxalases in plants (2008), Drug Metabol. Drug Interact., 23, 51-68.
[Campos-Bermudez 2010] Campos-Bermudez, V.A.; Moran-Barrio, J.; Costa-Filho, A.J.; Vila, A.J. Metal-dependent inhibition of glyoxalase II: A possible mechanism to regulate the enzyme activity (2010), J. Inorg. Biochem., 104, 726-731.
[Hasanuzzaman 2011a] Hasanuzzaman, M.; Fujita, M. Selenium pretreatment upregulates the antioxidant defense and methylglyoxal detoxification system and confers enhanced tolerance to drought stress in rapeseed seedlings (2011), Biol. Trace Elem. Res., 143, 1758-1776.
[Barata 2011] Barata, L.; Silva, M.S.; Schuldt, L.; Ferreira, A.E.; Gomes, R.A.; Tomas, A.M.; Weiss, M.S.; Freire, A.P.; Cordeiro, C. Enlightening the molecular basis of trypanothione specificity in trypanosomatids: Mutagenesis of Leishmania infantum glyoxalase II (2011), Exp. Parasitol., 129, 402-408.
[Ozyamak 2010] Ozyamak, E.; Black, S.S.; Walker, C.A.; Maclean, M.J.; Bartlett, W.; Miller, S.; Booth, I.R. The critical role of S-lactoylglutathione formation during methylglyoxal detoxification in Escherichia coli (2010), Mol. Microbiol., 78, 1577-1590.
[Stamp 2010] Stamp, A.L.; Owen, P.; El Omari, K.; Nichols, C.E.; Lockyer, M.; Lamb, H.K.; Charles, I.G.; Hawkins, A.R.; Stammers, D.K. Structural and functional characterization of Salmonella enterica serovar Typhimurium YcbL: an unusual Type II glyoxalase (2010), Protein Sci., 19, 1897-1905.
[Ding 2015] Ding, J.; Holzwarth, G.; Penner, M.H.; Patton-Vogt, J.; Bakalinsky, A.T. Overexpression of acetyl-CoA synthetase in Saccharomyces cerevisiae increases acetic acid tolerance (2015), FEMS Microbiol. Lett., 362, 1-7 .
[Ghosh 2017] Ghosh, A. Genome-wide identification of glyoxalase genes in Medicago truncatula and their expression profiling in response to various developmental and environmental stimuli (2017), Front. Plant Sci., 8, 836 .
[Rai 2019] Rai, S.; Yadav, S.; Rai, R.; Chatterjee, A.; Singh, S.; Rai, L.C. Molecular and biochemical characterization of All0580 as a methylglyoxal detoxifying glyoxalase II of Anabaena sp. PCC7120 that confers abiotic stress tolerance in E. coli (2019), Int. J. Biol. Macromol., 124, 981-993 .
[Hasanuzzaman 2017] Hasanuzzaman, M.; Nahar, K.; Hossain, M.S.; Mahmud, J.A.; Rahman, A.; Inafuku, M.; Oku, H.; Fujita, M. Coordinated actions of glyoxalase and antioxidant defense systems in conferring abiotic stress tolerance in plants (2017), Int. J. Mol. Sci., 18, E200 .
[Miller 2021] Miller, J.J.; Shah, I.T.; Hatten, J.; Barekatain, Y.; Mueller, E.A.; Moustafa, A.M.; Edwards, R.L.; Dowd, C.S.; Planet, P.; Muller, F.L.; Jez, J.; Odom John, A.R. Structure-guided microbial targeting of antistaphylococcal prodrugs (2021), eLife, 10, e66657 .